SKA2: pathway-derived functional interactions
Reactome functional interaction network. Organism: Homo sapiens.

SKA2 is acted on by [catalysis, same complex, shared input] PLK1.
SKA2 is acted on by [catalysis] CCNB1, CCNB2, CDK1, ESPL1.
SKA2 is functionally linked, without direction, to [same complex, same reaction, shared input] CDC42, DIAPH2.
SKA2 is functionally linked, without direction, to [same complex, shared input] AHCTF1, AURKB, B9D2, BIRC5, BUB1, BUB1B, BUB3, CDC20, CDCA5, CDCA8, CENPA, CENPC, CENPE, CENPF, CENPH, CENPI, CENPK, CENPL, CENPM, CENPN, CENPO, CENPP, CENPQ, CENPS, CENPT, CENPU, CKAP5, CLASP1, CLASP2, CLIP1, DSN1, DYNC1H1, DYNC1I1, DYNC1I2, DYNC1LI1, DYNC1LI2, DYNLL1, DYNLL2, EML4, ERCC6L, INCENP, ITGB3BP, KIF18A, KIF2A, KIF2B, KIF2C, KNL1, KNTC1, MAD1L1, MAD2L1, MAPRE1, MIS12, NDC80, NDE1, NDEL1, NSL1, NUDC, NUF2, NUP107, NUP133, NUP160, NUP37, NUP43, NUP85, NUP98, PAFAH1B1, PDS5A, PDS5B, PMF1, PPP1CC, RAD21, RANBP2, RANGAP1, RCC2, RPS27, SEC13, SEH1L, SGO1, SGO2, SKA1, SMC1A, SMC3, SPC24, SPC25, SPDL1, STAG1, STAG2, TAOK1, WAPL, XPO1, ZW10, ZWILCH, ZWINT.